Organism: Saccharomyces cerevisiae S288C
Source: YMDB

Proteins:
Alcohol dehydrogenase 3, mitochondrial (ADH3, YMR083W, P07246); Potassium-activated aldehyde dehydrogenase, mitochondrial (ALD4, YOR374W, P46367); Magnesium-activated aldehyde dehydrogenase, cytosolic (ALD6, YPL061W, P54115); Alcohol dehydrogenase 1 (ADH1, YOL086C, P00330); Alcohol dehydrogenase 4 (ADH4, YGL256W, P10127); Alcohol dehydrogenase 5 (ADH5, YBR145W, P38113); Alcohol dehydrogenase 2 (ADH2, YMR303C, P00331); Long-chain-fatty-acid--CoA ligase 4 (FAA4, YMR246W, P47912); Acetyl-CoA acetyltransferase (ERG10, YPL028W, P41338); 3-hydroxyisobutyryl-CoA hydrolase, mitochondrial (EHD3, YDR036C, P28817); Carnitine O-acetyltransferase, mitochondrial (CAT2, YML042W, P32796); Acyl-coenzyme A oxidase (POX1, YGL205W, P13711); Long-chain-fatty-acid--CoA ligase 1 (FAA1, YOR317W, P30624); Long-chain-fatty-acid--CoA ligase 3 (FAA3, YIL009W, P39002); Long-chain-fatty-acid--CoA ligase 2 (FAA2, YER015W, P39518); 3-ketoacyl-CoA thiolase, peroxisomal (POT1, YIL160C, P27796); Carnitine O-acetyltransferase YAT2 (YAT2, YER024W, P40017); Aldehyde dehydrogenase 1, mitochondrial (ALD1, P22281); 3,2-trans-enoyl-CoA isomerase (ECI1, YLR284C, Q05871)

Metabolites:
Coenzyme A; Palmitic acid; Adenosine monophosphate; Tetradecanoyl-CoA; Adenosine triphosphate; NAD; NADH; L-Carnitine; (2E)-Dodecenoyl-CoA; Pyrophosphate; FAD; Palmityl-CoA; Acetyl-CoA; Palmitaldehyde; trans-dec-2-enoyl-CoA; (S)-3-hydroxydecanoyl-CoA; (S)-3-hydroxylauroyl-CoA; trans-dodec-2-enoyl-CoA; (S)-3-hydroxypalmitoyl-CoA; hexadec-2-enoyl-CoA; trans-tetradec-2-enoyl-CoA; (S)-3-hydroxytetradecanoyl-CoA; 3-oxodecanoyl-CoA; 3-oxolauroyl-CoA; 3-oxopalmitoyl-CoA; 3-oxotetradecanoyl-CoA; palmitoyl-CoA; myristoyl-CoA; acetoacetyl-CoA; lauroyl-CoA; octanoyl-CoA; decanoyl-CoA; FADH2; (R)-Carnitine; cerotic acid; hydron; water; Carbon dioxide; hexadecanoic acid; Magnesium; L-Palmitoylcarnitine; Hexadecanoylcarnitine; Butyryl-CoA; 3-Hydroxybutyryl-CoA; Glutaryl-CoA; Crotonoyl-CoA; Hexanoyl-CoA; (S)-Hydroxyoctanoyl-CoA; 3-Oxooctanoyl-CoA; (S)-Hydroxyhexanoyl-CoA; 3-Oxohexanoyl-CoA; trans-2-Hexenoyl-CoA; (2E)-Tetradecenoyl-CoA; (2E)-Decenoyl-CoA; (2E)-Octenoyl-CoA; 3-Oxohexadecanoyl-CoA

Reactions of these enzymes among the pathway's metabolites:
1. Palmitic acid + Adenosine triphosphate + Coenzyme A => Adenosine monophosphate + Pyrophosphate + Palmityl-CoA; enzyme: Long-chain-fatty-acid--CoA ligase 4 (FAA4), Long-chain-fatty-acid--CoA ligase 1 (FAA1), Long-chain-fatty-acid--CoA ligase 3 (FAA3), Long-chain-fatty-acid--CoA ligase 2 (FAA2)
2. Palmityl-CoA + (R)-Carnitine <=> Hexadecanoylcarnitine + Coenzyme A; enzyme: Carnitine O-acetyltransferase, mitochondrial (CAT2), Carnitine O-acetyltransferase YAT2 (YAT2)
3. Palmityl-CoA + L-Carnitine <=> L-Palmitoylcarnitine + Coenzyme A; enzyme: Carnitine O-acetyltransferase, mitochondrial (CAT2), Carnitine O-acetyltransferase YAT2 (YAT2)
4. (S)-3-hydroxydecanoyl-CoA <=> (2E)-Decenoyl-CoA + water; enzyme: 3-hydroxyisobutyryl-CoA hydrolase, mitochondrial (EHD3), 3-ketoacyl-CoA thiolase, peroxisomal (POT1)
5. (S)-3-hydroxypalmitoyl-CoA <=> hexadec-2-enoyl-CoA + water; enzyme: 3-hydroxyisobutyryl-CoA hydrolase, mitochondrial (EHD3), 3-ketoacyl-CoA thiolase, peroxisomal (POT1)
6. (S)-3-hydroxytetradecanoyl-CoA <=> (2E)-Tetradecenoyl-CoA + water; enzyme: 3-hydroxyisobutyryl-CoA hydrolase, mitochondrial (EHD3), 3-ketoacyl-CoA thiolase, peroxisomal (POT1)
7. (S)-Hydroxyhexanoyl-CoA <=> trans-2-Hexenoyl-CoA + water; enzyme: 3-hydroxyisobutyryl-CoA hydrolase, mitochondrial (EHD3)
8. (S)-Hydroxyoctanoyl-CoA <=> (2E)-Octenoyl-CoA + water; enzyme: 3-hydroxyisobutyryl-CoA hydrolase, mitochondrial (EHD3), 3-ketoacyl-CoA thiolase, peroxisomal (POT1)
9. 3-Hydroxybutyryl-CoA <=> Crotonoyl-CoA + Water; enzyme: 3-hydroxyisobutyryl-CoA hydrolase, mitochondrial (EHD3)
10. (S)-3-hydroxylauroyl-CoA <=> (2E)-Dodecenoyl-CoA + water; enzyme: 3-ketoacyl-CoA thiolase, peroxisomal (POT1)
11. 3-Hydroxybutyryl-CoA + NAD <=> Acetoacetyl-CoA + NADH + Hydrogen Ion; enzyme: 3-ketoacyl-CoA thiolase, peroxisomal (POT1)
12. Coenzyme A + 3-oxopalmitoyl-CoA => Acetyl-CoA + Tetradecanoyl-CoA; enzyme: 3-ketoacyl-CoA thiolase, peroxisomal (POT1)
13. Acetyl-CoA <=> Coenzyme A + acetoacetyl-CoA; enzyme: Acetyl-CoA acetyltransferase (ERG10), 3-ketoacyl-CoA thiolase, peroxisomal (POT1)
14. Acetyl-CoA + Butyryl-CoA => 3-Oxohexanoyl-CoA + Coenzyme A; enzyme: 3-ketoacyl-CoA thiolase, peroxisomal (POT1)
15. Acetyl-CoA + Hexanoyl-CoA <=> 3-Oxooctanoyl-CoA + Coenzyme A; enzyme: 3-ketoacyl-CoA thiolase, peroxisomal (POT1)
16. Octanoyl-CoA + Acetyl-CoA <=> 3-Oxodecanoyl-CoA + Coenzyme A; enzyme: 3-ketoacyl-CoA thiolase, peroxisomal (POT1)
17. 3-oxodecanoyl-CoA + Coenzyme A => Acetyl-CoA + octanoyl-CoA; enzyme: 3-ketoacyl-CoA thiolase, peroxisomal (POT1)
18. Lauroyl-CoA + Acetyl-CoA => 3-Oxotetradecanoyl-CoA + Coenzyme A; enzyme: 3-ketoacyl-CoA thiolase, peroxisomal (POT1)
19. 3-oxotetradecanoyl-CoA + Coenzyme A => Acetyl-CoA + lauroyl-CoA; enzyme: 3-ketoacyl-CoA thiolase, peroxisomal (POT1)

Pathway: Fatty acid metabolism (PW002460)